APBB3
Organism: Homo sapiens
Identifier: O95704
Protein name: Amyloid-beta A4 precursor protein-binding family B member 3

Regulation collected from pathway and interaction resources:
- EGFR (Epidermal growth factor receptor) acts on APBB3 [DOMINO, PhosphoPoint, SPIKE; PMID 16273093]
- ERBB2 (Receptor tyrosine-protein kinase erbB-2) acts on APBB3 [DOMINO, PhosphoPoint, SPIKE; PMID 16273093]
- HIF1A (Hypoxia-inducible factor 1-alpha) regulates transcription of APBB3 [HTRIdb; PMID 19828020]
- MYCN (N-myc proto-oncogene protein) induces transcription of APBB3 [HTRI, HTRIdb, DoRothEA confidence D; PMID 16093321]
- Binding partners, no direction known: APLP2 [HINT, HPRD, Lit-BM-17, SPIKE; PMID 10081969, 33961781, 9461550, 16189514]; APP [HINT, HPRD, IntAct, Lit-BM-17, SPIKE; PMID 10081969, 12153398, 20205790, 33961781, 35914814, 9461550, 14527950, 31413325, 32814053, 16189514]; RAB4A [HPRD, SPIKE; PMID 16169070]

Intercellular roles and location: intracellular